Reaction catalysed:
- (3R)-3-hydroxy-16-methoxy-2,3-dihydrotabersonine + S-adenosyl-L-methionine = deacetoxyvindoline + S-adenosyl-L-homocysteine + H(+)
Rhea reactions: (3R)-3-hydroxy-16-methoxy-2,3-dihydrotabersonine + S-adenosyl-L-methionine = deacetoxyvindoline + S-adenosyl-L-homocysteine + H(+) (RHEA:11336)
Pathways recorded on its proteins:
- Alkaloid biosynthesis; vindoline biosynthesis (1)

Swiss-Prot proteins (1 in 1 organisms):
- Catharanthus roseus (Madagascar periwinkle) (Vinca rosea): NMT (W5U2K2)

This is EC 2.1.1.99, 3-hydroxy-16-methoxy-2,3-dihydrotabersonine N-methyltransferase.
Other names: 16-methoxy-2,3-dihydro-3-hydroxytabersonine methyltransferase; 16-methoxy-2,3-dihydro-3-hydroxytabersonine N-methyltransferase; NMT; S-adenosyl-L-methionine:16-methoxy-2,3-dihydro-3-hydroxytabersonine N-methyltransferase
Class: Transferases (EC 2.-.-.-) > Transferring one-carbon groups (EC 2.1.-.-) > Methyltransferases (EC 2.1.1.-)
Comments:
- Involved in the biosynthesis of vindoline from tabersonine in the Madagascar periwinkle Catharanthus roseus.
